Methomyl
Rattus norvegicus, Comparative Toxicogenomics Database, MeSH D008724

Methomyl results in increased expression of protein:
- Fshb, Lhb, Prl (PMID 11516254)
- Ckm, Ldha (PMID 39742927)
- Tpt1 (PMID 30472887)

Methomyl results in decreased expression of protein:
- Cat, Nos2, Ptgs2 (PMID 39742927)

Methomyl results in decreased expression of mRNA:
- Hmox1, Nfe2l2 (PMID 39742927)

Methomyl results in decreased activity of protein:
- Ache (PMID 19934164)

Methomyl results in increased expression of mRNA:
- Keap1 (PMID 39742927)

Interactions in context:
- [Carbaryl co-treated with Propoxur co-treated with Methiocarb co-treated with Methomyl co-treated with formetanate co-treated with oxamyl co-treated with Carbofuran] affects the activity of BCHE protein (PMID 22649187)
- Betaine inhibits the reaction [Methomyl results in decreased expression of CAT protein] (PMID 39742927)
- Betaine inhibits the reaction [Methomyl results in increased expression of CKM protein] (PMID 39742927)
- Betaine inhibits the reaction [Methomyl results in decreased expression of HMOX1 mRNA] (PMID 39742927)
- Betaine inhibits the reaction [Methomyl results in increased expression of KEAP1 mRNA] (PMID 39742927)
- Betaine inhibits the reaction [Methomyl results in increased expression of LDHA protein] (PMID 39742927)
- Betaine inhibits the reaction [Methomyl results in decreased expression of NFE2L2 mRNA] (PMID 39742927)
- Betaine inhibits the reaction [Methomyl results in decreased expression of NOS2 protein] (PMID 39742927)
- Betaine inhibits the reaction [Methomyl results in decreased expression of PTGS2 protein] (PMID 39742927)
- Methomyl results in increased expression of and affects the localization of S100A1 protein (PMID 30472887)

Effects on cell and tissue processes:
- Methomyl results in increased alkaline phosphatase activity, in Serum (PMID 28425351)
- [Vitamin E co-treated with Methomyl] affects carbohydrate metabolic process, in Urine (PMID 28425351)
- [[Vitamin E co-treated with Methomyl] affects carbohydrate metabolic process] which results in decreased abundance of D-altrose, in Plasma (PMID 28425351)
- [[Vitamin E co-treated with Methomyl] affects carbohydrate metabolic process] which results in decreased abundance of glucopyranuronic acid, in Plasma (PMID 28425351)
- [[Vitamin E co-treated with Methomyl] affects carbohydrate metabolic process] which results in increased abundance of arabitol, in Urine (PMID 28425351)
- Methomyl affects carboxylic acid metabolic process, in Urine (PMID 28425351)
- [Methomyl affects carboxylic acid metabolic process] which results in increased abundance of 3-phenylpropionic acid, in Urine (PMID 28425351)
- [Vitamin E co-treated with Methomyl] affects D-ribose metabolic process, in Urine (PMID 28425351)
- [[Vitamin E co-treated with Methomyl] affects D-ribose metabolic process] which results in decreased abundance of Ribose, in Urine (PMID 28425351)
- Methomyl affects D-xylose metabolic process, in Urine (PMID 28425351)
- [Methomyl affects D-xylose metabolic process] which results in increased abundance of Xylitol, in Urine (PMID 28425351)
- Vitamin E inhibits the reaction [[Methomyl affects D-xylose metabolic process] which results in increased abundance of Xylitol], in Urine (PMID 28425351)
- Methomyl affects fatty acid biosynthetic process, in Urine (PMID 28425351)
- [Methomyl affects fatty acid biosynthetic process] which results in increased abundance of stearic acid, in Urine (PMID 28425351)
- [Vitamin E co-treated with Methomyl] affects fatty acid biosynthetic process, in Urine (PMID 28425351)
- [[Vitamin E co-treated with Methomyl] affects fatty acid biosynthetic process] which results in decreased abundance of Myristic Acid, in Urine (PMID 28425351)
- [[Vitamin E co-treated with Methomyl] affects fatty acid biosynthetic process] which results in increased abundance of stearic acid, in Urine (PMID 28425351)
- [Vitamin E co-treated with Methomyl] affects galactose metabolic process, in Urine (PMID 28425351)
- [Vitamin E co-treated with Methomyl] affects galactose metabolic process, in Plasma (PMID 28425351)
- [[Vitamin E co-treated with Methomyl] affects galactose metabolic process] which results in decreased abundance of Galactose, in Urine (PMID 28425351)
- [[Vitamin E co-treated with Methomyl] affects galactose metabolic process] which results in decreased abundance of Galactose, in Plasma (PMID 28425351)
- [Vitamin E co-treated with Methomyl] affects inositol metabolic process, in Urine (PMID 28425351)
- [[Vitamin E co-treated with Methomyl] affects inositol metabolic process] which results in decreased abundance of Inositol, in Urine (PMID 28425351)
- [Vitamin E co-treated with Methomyl] affects lactone metabolic process, in Plasma (PMID 28425351)
- [[Vitamin E co-treated with Methomyl] affects lactone metabolic process] which results in decreased abundance of L-talo-gamma-lactone, in Plasma (PMID 28425351)
- [Methomyl co-treated with Vitamin E] results in increased L-aspartate:2-oxoglutarate aminotransferase activity, in Serum (PMID 28425351)
- Methomyl results in increased L-aspartate:2-oxoglutarate aminotransferase activity, in Serum (PMID 28425351)
- Vitamin E inhibits the reaction [Methomyl results in increased L-aspartate:2-oxoglutarate aminotransferase activity], in Serum (PMID 28425351)
- Betaine inhibits the reaction [Methomyl results in increased negative regulation of glutathione biosynthetic process], in Heart, Lung (PMID 39742927)
- Methomyl results in increased negative regulation of glutathione biosynthetic process, in Heart, Lung (PMID 39742927)
- Methomyl affects palmitic acid metabolic process, in Urine (PMID 28425351)
- [Methomyl affects palmitic acid metabolic process] which results in increased abundance of Palmitic Acid, in Urine (PMID 28425351)
- [Vitamin E co-treated with Methomyl] affects palmitic acid metabolic process, in Urine (PMID 28425351)
- [[Vitamin E co-treated with Methomyl] affects palmitic acid metabolic process] which results in increased abundance of Palmitic Acid, in Urine (PMID 28425351)
- Methomyl affects pantothenate metabolic process, in Urine (PMID 28425351)
- [Methomyl affects pantothenate metabolic process] which results in decreased abundance of Pantothenic Acid, in Urine (PMID 28425351)
- [Vitamin E co-treated with Methomyl] affects pantothenate metabolic process, in Urine (PMID 28425351)
- [[Vitamin E co-treated with Methomyl] affects pantothenate metabolic process] which results in decreased abundance of Pantothenic Acid, in Urine (PMID 28425351)
- Methomyl affects pentose metabolic process, in Urine (PMID 28425351)
- [Methomyl affects pentose metabolic process] which results in increased abundance of Ribitol, in Urine (PMID 28425351)
- Vitamin E inhibits the reaction [[Methomyl affects pentose metabolic process] which results in increased abundance of Ribitol], in Urine (PMID 28425351)
- Betaine inhibits the reaction [Methomyl results in increased positive regulation of high-density lipoprotein particle clearance], in Blood, Serum (PMID 39742927)
- Methomyl results in increased positive regulation of high-density lipoprotein particle clearance, in Blood, Serum (PMID 39742927)
- Betaine inhibits the reaction [Methomyl results in increased positive regulation of inflammatory response], in Heart, Lung (PMID 39742927)
- Methomyl results in increased positive regulation of inflammatory response, in Heart, Lung (PMID 39742927)
- Betaine inhibits the reaction [Methomyl results in increased positive regulation of lipid catabolic process], in Heart, Lung (PMID 39742927)
- Methomyl results in increased positive regulation of lipid catabolic process, in Heart, Lung (PMID 39742927)
- Betaine inhibits the reaction [Methomyl results in increased positive regulation of necrotic cell death], in Heart, Myocardium, Lung (PMID 39742927)
- Methomyl results in increased positive regulation of necrotic cell death, in Heart, Myocardium, Lung (PMID 39742927)
- Betaine inhibits the reaction [Methomyl results in increased positive regulation of triglyceride biosynthetic process], in Blood, Serum (PMID 39742927)
- Methomyl results in increased positive regulation of triglyceride biosynthetic process, in Blood, Serum (PMID 39742927)
- Methomyl affects proline metabolic process, in Urine (PMID 28425351)
- [Methomyl affects proline metabolic process] which results in increased abundance of Proline, in Urine (PMID 28425351)
- Vitamin E inhibits the reaction [[Methomyl affects proline metabolic process] which results in increased abundance of Proline], in Urine (PMID 28425351)
- Betaine inhibits the reaction [Methomyl affects regulation of lipid metabolic process], in Heart, Myocardium, Lung (PMID 39742927)
- Methomyl affects regulation of lipid metabolic process, in Heart, Myocardium, Lung (PMID 39742927)
- Methomyl affects retinoic acid metabolic process, in Urine (PMID 28425351)
- [Methomyl affects retinoic acid metabolic process] which results in decreased abundance of Tretinoin, in Urine (PMID 28425351)
- [Vitamin E co-treated with Methomyl] affects tricarboxylic acid metabolic process, in Urine (PMID 28425351)
- [[Vitamin E co-treated with Methomyl] affects tricarboxylic acid metabolic process] which results in decreased abundance of tricarballylic acid, in Urine (PMID 28425351)
